Organism: Bacillus subtilis 168
Source: SubtiWiki

Activated targets (247):
- mbl (BSU_36410), [a protein]-like protein: sigma factor
- sigK (BSU_25760), RNA polymerase sporulation-specific sigma factor(sigma-K) (5' part of the gene): sigma factor
- yybI (BSU_40630), spore coat protein: sigma factor
Operon cotJA-cotJB-cotJC-yesJ-yesK
  - cotJA (BSU_06890), unknown: sigma factor
  - cotJB (BSU_06900), unknown: sigma factor
  - cotJC (BSU_06910), putative manganese catalase: sigma factor
  - yesJ (BSU_06920), unknown: sigma factor
  - yesK (BSU_06930), unknown: sigma factor
- cotE (BSU_17030), spore coat morphogenetic protein: sigma factor
- yuzC (BSU_31730), spore coat protein: sigma factor
Operon cotH-cotB-ywrJ
  - cotH (BSU_36060), protein kinase: sigma factor
  - cotB (BSU_36050), spore coat protein (outer): sigma factor
  - ywrJ (BSU_36040), sporulation protein: sigma factor
Operon spoIIP-yqxA
  - spoIIP (BSU_25530), cell wall hydrolase: sigma factor
  - yqxA (BSU_25520), unknown: sigma factor
- yizD (BSU_11549), sporulation protein: sigma factor
Operon spoIVFA-spoIVFB
  - spoIVFA (BSU_27980), inhibitor of SpoIVFB metalloprotease: sigma factor
  - spoIVFB (BSU_27970), intramembrane metalloprotease: sigma factor
Operon yosX-yotB-yotC-yotD-yotE-yotF-yotG-yotH-yotI-yotJ-yotK-yotM-sprB
  - yosX (BSU_19970), unknown: sigma factor
  - yotB (BSU_19940), unknown: sigma factor
  - yotC (BSU_19930), unknown: sigma factor
  - yotD (BSU_19920), unknown: sigma factor
  - yotE (BSU_19910), unknown: sigma factor
  - yotF (BSU_19900), unknown: sigma factor
  - yotG (BSU_19890), unknown: sigma factor
  - yotH (BSU_19880), unknown: sigma factor
  - yotI (BSU_19870), unknown: sigma factor
  - yotJ (BSU_19860), unknown: sigma factor
  - yotK (BSU_19850), unknown: sigma factor
  - yotM (BSU_19830), unknown: sigma factor
  - sprB (BSU_19820), recombination directionality factor for the excision of the SP-beta prophage: sigma factor
- yknT (BSU_14250), spore coat protein: sigma factor
- tgl (BSU_31270), spore associated transglutaminase: sigma factor
Operon yabM-yabN-rqcP-yabP-shfA-divIC-yabR
  - yabM (BSU_00570), unknown: sigma factor
  - yabN (BSU_00580), unknown: sigma factor
  - rqcP (BSU_00590), ribosome-associated quality control factor, P-site tRNA stabilizing factor: sigma factor
  - yabP (BSU_00600), unknown: sigma factor
  - yabQ (BSU_00610), sporulation heterogeneity factor Antidote: sigma factor
  - divIC (BSU_00620), cell-division protein, member of the divisome: sigma factor
  - yabR (BSU_00630), unknown: sigma factor
- ydhD (BSU_05710), spore coat glycosylase: sigma factor
Operon yqhV-spoIIIAA-spoIIIAB-spoIIIAC-spoIIIAD-spoIIIAE-spoIIIAF-spoIIIAG-spoIIIAH
  - yqhV (BSU_24440), unknown: sigma factor
  - spoIIIAA (BSU_24430), AAA protease: sigma factor
  - spoIIIAB (BSU_24420), component of a type III secretion system: sigma factor
  - spoIIIAC (BSU_24410), component of a type III secretion system: sigma factor
  - spoIIIAD (BSU_24400), component of a type III secretion system: sigma factor
  - spoIIIAE (BSU_24390), component of a type III secretion system: sigma factor
  - spoIIIAF (BSU_24380), component of a type III secretion system: sigma factor
  - spoIIIAG (BSU_24370), component of a type III secretion system: sigma factor
  - spoIIIAH (BSU_24360), part of the transmembrane channel linking the mother cell and the forespore: sigma factor
- cotG (BSU_36070), spore coat protein: sigma factor
Operon yodT-yodS-yodR-yodQ-yodP-kamA-yokU-yozE
  - yodT (BSU_19740), unknown: sigma factor
  - yodS (BSU_19730), unknown: sigma factor
  - yodR (BSU_19720), unknown: sigma factor
  - yodQ (BSU_19710), putative deacylase: sigma factor
  - yodP (BSU_19700), beta-lysine acetyltransferase: sigma factor
  - kamA (BSU_19690), lysine 2,3-aminomutase: sigma factor
  - yokU (BSU_19689), unknown: sigma factor
  - yozE (BSU_19680), unknown: sigma factor
Operon glgB-glgC-glgD-glgA-glgP
  - glgB (BSU_30980), 1,4-alpha-glucan branching enzyme: sigma factor
  - glgC (BSU_30970), glucose-1-phosphate adenylyltransferase: sigma factor
  - glgD (BSU_30960), glucose-1-phosphate adenylyltransferase: sigma factor
  - glgA (BSU_30950), glycogen synthase (ADPGlc): sigma factor
  - glgP (BSU_30940), glycogen phosphorylase: sigma factor
Operon murG-murB-divIB-ylxW-ylxX-sbp
  - murG (BSU_15220), UDP-N-acetylglucosamine-N-acetylmuramyl-(pentapeptide)pyrophosphoryl-undecaprenol N-acetylglucosamine transferase: sigma factor
  - murB (BSU_15230), UDP-N-acetylenolpyruvoylglucosamine reductase: sigma factor
  - divIB (BSU_15240), cell-division protein, member of the divisome: sigma factor
  - ylxW (BSU_15250), unknown: sigma factor
  - ylxX (BSU_15260), unknown: sigma factor
  - sbp (BSU_15270), unknown: sigma factor
- ydcA (BSU_04610), unknown: sigma factor
Operon yfnH-yfnG-yfnF-yfnE-yfnD
  - yfnH (BSU_07270), unknown: sigma factor
  - yfnG (BSU_07280), unknown: sigma factor
  - yfnF (BSU_07290), unknown: sigma factor
  - yfnE (BSU_07300), unknown: sigma factor
  - yfnD (BSU_07310), unknown: sigma factor
- yhcO (BSU_09165), unknown: sigma factor
- nucB (BSU_25750), sporulation-specific extracellular nuclease: sigma factor
- ymxH (BSU_16720), sporulation protein: sigma factor
- yisY (BSU_10900), spore coat protein: sigma factor
Operon yjaV-med-comZ
  - yjaV (BSU_11290), unknown: sigma factor
  - med (BSU_11300), positive regulator of comK: sigma factor
  - comZ (BSU_11310), unknown: sigma factor
Operon polA-mutM-ytaF-coaE
  - polA (BSU_29090), DNA polymerase I: sigma factor
  - mutM (BSU_29080), formamidopyrimidine-DNA glycosidase: sigma factor
  - ytaF (BSU_29070), sporulation protein: sigma factor
  - ytaG (BSU_29060), dephospho-CoA kinase: sigma factor
- yxeD (BSU_39590), unknown: sigma factor
Operon yusS-yusR-yusQ
  - yusS (BSU_32910), unknown: sigma factor
  - yusR (BSU_32900), unknown: sigma factor
  - yusQ (BSU_32890), unknown: sigma factor
- spoIIM (BSU_23530), sporulation protein: sigma factor
Operon murE-mraY-murD-spoVE-murG-murB-divIB-ylxW-ylxX-sbp
  - murE (BSU_15180), UDP-N-acetylmuramoyl-L-alanyl-D-glutamyl-meso-2,6-diaminopimelate synthetase: sigma factor
  - mraY (BSU_15190), phospho-N-acetylmuramoyl-pentapeptide-transferase (meso-2,6-diaminopimelate): sigma factor
  - murD (BSU_15200), UDP-N-acetylmuramoyl-L-alanyl-D-glutamate synthetase: sigma factor
  - spoVE (BSU_15210), SEDS family peptidoglycan glycosyltransferase: sigma factor
- yjfA (BSU_12110), unknown: sigma factor
- cotM (BSU_17970), spore coat protein (outer): sigma factor
- spoIVCA (BSU_25770), site-specific DNA recombinase: sigma factor
Operon bdbD-bdbC
  - bdbD (BSU_33480), thiol-disulfide oxidoreductase: sigma factor
  - bdbC (BSU_33470), thiol-disulfide oxidoreductase: sigma factor
- cotT (BSU_12090), spore coat protein (inner): sigma factor
Operon ybaK-cwlD
  - ybaK (BSU_01520), sporulation protein: sigma factor
  - cwlD (BSU_01530), N-acetylmuramoyl-L-alanine amidase: sigma factor
- sigKC (BSU_26390), RNA polymerase sporulation-specific sigma factor (SigK) (3' part of the interrupted sigK gene): sigma factor
- cwlJ (BSU_02600), spore coat protein, cell wall hydrolase: sigma factor
Operon gerY-miaA-hfq
  - gerY (BSU_17320), spore coat protein: sigma factor
  - miaA (BSU_17330), tRNA isopentenylpyrophosphate transferase: sigma factor
  - hfq (BSU_17340), RNA chaperone: sigma factor
Operon yjmC-yjmD-uxuA-yjmF-exuT-exuR-uxaB-uxaA
  - yjmC (BSU_12320), unknown: sigma factor
  - yjmD (BSU_12330), galactitol-1-phosphate dehydrogenase: sigma factor
  - uxuA (BSU_12340), D-mannonate hydrolyase: sigma factor
  - yjmF (BSU_12350), unknown: sigma factor
  - exuT (BSU_12360), hexuronate transporter: sigma factor
  - exuR (BSU_12370), transcriptional repressor (LacI family): sigma factor
  - uxaB (BSU_12380), tagaturonate reductase: sigma factor
  - uxaA (BSU_12390), altronate hydrolase: sigma factor
Operon mmgA-mmgB-mmgC-mmgD-mmgE-mmgF
  - mmgA (BSU_24170), degradative acetoacetyl-CoA thiolase: sigma factor
  - mmgB (BSU_24160), 3-hydroxyacyl-CoA dehydrogenase (acetoacetyl-CoA): sigma factor
  - mmgC (BSU_24150), acyl-CoA dehydrogenase: sigma factor
  - mmgD (BSU_24140), 2-methylcitrate synthase: sigma factor
  - mmgE (BSU_24130), 2-methylcitrate dehydratase: sigma factor
  - mmgF (BSU_24120), methylisocitrate lyase: sigma factor
- yaaH (BSU_00160), N-acetylglucosaminidase: sigma factor
- yteV (BSU_30080), sporulation protein: sigma factor
Operon glnQ-glnH-glnM-glnP
  - glnQ (BSU_27430), glutamine ABC transporter (ATP-binding protein): sigma factor
  - glnH (BSU_27440), glutamine ABC transporter (binding protein): sigma factor
  - glnM (BSU_27450), glutamine ABC transporter (membrane protein): sigma factor
  - glnP (BSU_27460), glutamine ABC transporter (membrane protein): sigma factor
- spoVD (BSU_15170), penicillin-binding protein (spore cortex): sigma factor
- cotX (BSU_11760), spore crust protein (insoluble fraction): sigma factor
- yncD (BSU_17640), spore coat alanine racemase: sigma factor
- yfhS (BSU_08640), unknown: sigma factor
Operon mciZ-yqkF
  - mciZ (BSU_23616), [a protein] inhibition peptide: sigma factor
  - yqkF (BSU_23620), NADPH-dependent 4-Hydroxy-2,3-trans-nonenal reductase: sigma factor
- ypjB (BSU_22520), unknown: sigma factor
- ssdC (BSU_04630), spore shape determinant C: sigma factor
Operon yhbB-cspR
  - yhbB (BSU_08920), amidase: sigma factor
  - cspR (BSU_08930), tRNA (Um34/Cm34) 2'-O-methyltransferase: sigma factor
Operon pbpI-ragB
  - pbpI (BSU_27310), penicillin-binding protein 4b: sigma factor
  - ragB, [a protein] glycosyltransferase booster: sigma factor
- yjcA (BSU_11790), unknown: sigma factor
Operon spoIIIM-ispG
  - yqfZ (BSU_25060), single LysM domain-containing protein: sigma factor
  - ispG (BSU_25070), 1-hydroxy-2-methyl-2-(E)-butenyl-4-diphosphate synthase: sigma factor
Operon yndA-ynzB
  - yndA (BSU_17720), unknown: sigma factor
  - ynzB (BSU_17740), potential D protein for the YndD-YndE-YndF germinant receptor: sigma factor
- yhaX (BSU_09830), spore coat protein: sigma factor
- yyaD (BSU_40940), sporulation protein: sigma factor
Operon yhjR-yhjQ
  - yhjR (BSU_10610), spore coat protein: sigma factor
  - yhjQ (BSU_10600), copper storage protein: sigma factor
- cotO (BSU_11730), spore coat morphogenetic protein: sigma factor
- ytxC (BSU_28960), unknown: sigma factor
- ypqA (BSU_22240), unknown: sigma factor
- gerM (BSU_28380), SpoIIQ recruitment factor: sigma factor
Operon yeaA-ydjP-ydjO
  - yeaA (BSU_06290), unknown: sigma factor
  - ydjP (BSU_06280), unknown: sigma factor
  - ydjO (BSU_06270), unknown: sigma factor
- gerR (BSU_15090), unknown: sigma factor
- spoVK (BSU_17420), AAA+ ATPase chaperone: sigma factor
Operon yitC-yitD
  - yitC (BSU_10940), unknown: sigma factor
  - yitD (BSU_10950), phosphosulfolactate synthase: sigma factor
- yhbH (BSU_08980), unknown: sigma factor
Operon phoP-phoR
  - phoP (BSU_29110), two-component response regulator (OmpR family): sigma factor
  - phoR (BSU_29100), two-component sensor kinase: sigma factor
- asnO (BSU_10790), asparagine synthetase (glutamine-hydrolysing): sigma factor
- ytvI (BSU_29160), sporulation protein: sigma factor
Operon ykvU-stoA
  - ykvU (BSU_13830), spore cortex  membrane protein: sigma factor
  - stoA (BSU_13840), thiol-disulfide oxidoreductase: sigma factor
Operon spoVID-ysxE
  - spoVID (BSU_28110), spore coat morphogenetic protein: sigma factor
  - ysxE (BSU_28100), inner spore coat protein: sigma factor
- cmpA (BSU_04785), cortex morphogenic protein A, adapter protein targeting SpoIVA for degradation by ClpXP upon spore envelope defects: sigma factor
Operon yugU-yuzH
  - yugU (BSU_31280), unknown: sigma factor
  - yuzH (BSU_31279), unknown: sigma factor
Operon hbuT-scoA-scoB-yxjF
  - hbuT (BSU_39000), transporter for 3-hydroxybutyrate: sigma factor
  - scoA (BSU_38990), succinyl CoA:3-oxoacid CoA-transferase (subunit A): sigma factor
  - scoB (BSU_38980), succinyl CoA:3-oxoacid CoA-transferase (subunit B): sigma factor
  - yxjF (BSU_38970), 3-hydroxybutyrate dehydrogenase: sigma factor
- yhaL (BSU_09940), unknown: sigma factor
Operon spsA-spsB-spsC-spsD-spsE-spsF-spsG-spsI-spsJ-spsK-spsL
  - spsA (BSU_37910), nucleotide-sugar-dependent glycosyltransferase: sigma factor
  - spsB (BSU_37900), putative glycosyltransferase: sigma factor
  - spsC (BSU_37890), aminotransferase: sigma factor
  - spsD (BSU_37880), unknown: sigma factor
  - spsE (BSU_37870), legionaminic acid synthase: sigma factor
  - spsF (BSU_37860), CMP-legionaminic acid synthase: sigma factor
  - spsG (BSU_37850), unknown: sigma factor
  - spsI (BSU_37840), glucose-1-phosphate thymidylyltransferase: sigma factor
  - spsJ (BSU_37830), dTDP-glucose-4,6-dehydratase: sigma factor
  - spsK (BSU_37820), dTDP-4-dehydrorhamnose reductase: sigma factor
  - spsL (BSU_37810), dTDP -4-dehydrorhamnose-3,5-epimerase: sigma factor
- kapD (BSU_31470), 3'-exoribonuclease, inhibitor of the KinA pathway to sporulation: sigma factor
Operon yheC-yheD
  - yheC (BSU_09780), ATP-binding spore coat protein: sigma factor
  - yheD (BSU_09770), ATP-binding spore coat protein: sigma factor
Operon cotV-cotW-cotX
  - cotV (BSU_11780), spore crust protein (insoluble fraction): sigma factor
  - cotW (BSU_11770), spore crust protein (insoluble fraction): sigma factor
- yhxC (BSU_10400), unknown: sigma factor
- ctpB (BSU_35240), carboxy-terminal processing serine protease, cleaves SpoIVFA: sigma factor
- ycgG (BSU_03100), unknown: sigma factor
Operon ytrH-ytrI
  - ytrH (BSU_29239), sporulation protein: sigma factor
  - ytrI (BSU_29240), sporulation protein: sigma factor
Operon yngJ-yngI-yngH-yngHB-yngG-yngF-yngE
  - yngJ (BSU_18260), 3-methylbutanoyl-CoA dehydrogenase: sigma factor
  - yngI (BSU_18250), aceto-acetyl-CoA ligase: sigma factor
  - yngH (BSU_18240), methylcrotonoyl-CoA carboxylase, subunit: sigma factor
  - yngHB (BSU_18239), acyl-CoA carboxylase subunit: sigma factor
  - yngG (BSU_18230), 3-hydroxy-3-methylglutaryl-coenzyme A (HMG-CoA) lyase: sigma factor
  - yngF (BSU_18220), methylglutaconyl-CoA hydratase: sigma factor
  - yngE (BSU_18210), methylcrotonoyl-CoA carboxylase, subunit: sigma factor
- pdaB (BSU_01570), polysaccharide deacetylase: sigma factor
Operon ywcB-ywcA
  - ywcB (BSU_38230), unknown: sigma factor
  - ywcA (BSU_38240), unknown: sigma factor
- fisB (BSU_32350), membrane fission protein: sigma factor
Operon phoB-ydhF
  - phoB (BSU_05740), alkaline phosphatase III, heptaprenylglyceryl phosphate processing phosphatase: sigma factor
  - ydhF (BSU_05730), unknown: sigma factor
- spoVV (BSU_15030), dipicolinic acid transporter: sigma factor
- ysnD (BSU_28320), spore coat protein: sigma factor
Operon yqfC-yqfD
  - yqfC (BSU_25360), unknown: sigma factor
  - yqfD (BSU_25350), unknown: sigma factor
- yjdH (BSU_12050), unknown: sigma factor
- prkA (BSU_08970), AAA+ ATP-dependent protease: sigma factor
- ctaA (BSU_14870), heme A synthase: sigma factor
Operon dacB-spmA-spmB
  - dacB (BSU_23190), penicillin-binding protein 5*, D-alanyl-D-alanine carboxypeptidase: sigma factor
  - spmA (BSU_23180), spore maturation protein (spore core dehydratation): sigma factor
  - spmB (BSU_23170), spore maturation protein (spore core dehydratation): sigma factor
- yckC (BSU_03390), unknown: sigma factor
- ykvI (BSU_13710), unknown: sigma factor
- spoIID (BSU_36750), lytic transglycosylase: sigma factor
- bofA (BSU_00230), inhibitor of SpoIVFB metalloprotease: sigma factor
- spoVR (BSU_09400), unknown: sigma factor
- citH (BSU_39060), secondary transporter of divalent metal ions/citrate complexes: sigma factor
Operon safA-coxA
  - safA (BSU_27840), morphogenetic protein: sigma factor
  - coxA (BSU_27830), spore cortex protein: sigma factor
Operon sqhC-sodF
  - sqhC (BSU_19320), squalene-hopene cyclase: sigma factor
  - sodF (BSU_19330), superoxide dismutase: sigma factor
- yobW (BSU_19110), unknown: sigma factor
- yppG (BSU_22250), spore coat protein: sigma factor
- ylmC (BSU_15360), sporulation protein: sigma factor
Operon spoVB-yrzE
  - spoVB (BSU_27670), sporulation-specific MurJ family lipid II flippase: sigma factor
  - yrzE (BSU_27690), unknown: sigma factor
- spoIVA (BSU_22800), ATPase, basement layer protein for spore coat assembly: sigma factor
- yocL (BSU_19250), unknown: sigma factor
- spoVM (BSU_15810), membrane curvature sensor: sigma factor
- yoaW (BSU_18780), unknown: sigma factor
Operon usd-spoIIID-mbl
  - usd (BSU_36430), putative SpoIIID leader peptide: sigma factor
  - spoIIID (BSU_36420), transcriptional regulator: sigma factor
Operon cotY-cotZ
  - cotY (BSU_11750), spore crust protein (insoluble fraction): sigma factor
  - cotZ (BSU_11740), spore crust anchor protein: sigma factor
- gerQ (BSU_37920), spore coat protein: sigma factor
- yrrS (BSU_27300), hypothetical protein: sigma factor

Regulon: sigE regulon
RNA polymerase sporulation mother cell-specific (early) sigma factor SigE
Regulator gene: RNA polymerase sporulation-specific sigma-29 factor (sigma-E)
Function: transcription of sporulation genes (early mother cell)
Locus: BSU_15320
